Candidate Homo sapiens genes, from OCR of the figure and alias matching: IL6, IL4, IL27, IL24, IFNG
Candidate Mus musculus genes, from OCR of the figure and alias matching: Il6, Il4, Il20, Il27, Tht, Il24, Ifng, oel

Caption: Ingenuity pathway analysis (IPA) software indicated that the upregulation of IL-1β following BCG stimulation are primarily implicated in pathways which facilitate cellular communication between immune cells, with a p-value of 5,83E−11. The second top pathway it’s implicated in is T-helper cell differentiation with a p-value of 1,65E−10, and is also implicated in the communication between innate and adaptive immune cells with a p-value of 3,77E−10. Purple boxes represent markers that are from the dataset and participate in the pathway. Red boxes indicate markers present in the dataset that are upregulated in the pathway. White boxes indicate markers present in the pathway, but not in the dataset.
Paper: The Functional Response of B Cells to Antigenic Stimulation: A Preliminary Report of Latent Tuberculosis. Willem J. du Plessis, et al. PLoS One. 2016;11(4):e0152710. PMC4822853, F3
Pathway figure: Functional Response of B Cells to Antigenic Stimulation: A Preliminary Report of Latent Tuberculosis
